Transaldolase Deficiency
Source: PathBank, through Pathway Commons. Organism: Homo sapiens.
Genes (16): ALDOA, ALDOB, DERA, FBP1, G6PD, GPI, PFKL, PGD, PGLS, PGM1, PRPS1L1, RBKS, RPE, RPIA, TALDO1, TKT
Small molecules (24): 2-deoxy-D-ribofuranose 1-phosphate; 2-deoxy-D-ribose 5-phosphate; 5-O-phosphono-alpha-D-ribofuranosyl diphosphate; 6-phospho-D-gluconic acid; ADP; ATP; D-erythrose 4-phosphate; D-glucono-1,5-lactone; D-glucopyranose 6-phosphate; D-ribofuranose; D-ribofuranose 5-phosphate; D-ribulose 5-phosphate; D-xylulose 5-phosphate; acetaldehyde; adenosine 5'-monophosphate; alpha-D-ribose 1-phosphate; beta-D-glucose 6-phosphate; dihydroxyacetone phosphate; glyceraldehyde 3-phosphate; keto-D-fructose 1,6-bisphosphate; keto-D-fructose 6-phosphate; phosphate(3-); sedoheptulose 7-phosphate; water
Pathway Commons derived these pairs by rule from the database's reactions. Any PMIDs belong to those reactions, and may not test the pair.

Relations between its molecules:
ALDOA catalyses a step that precedes the step catalysed by ALDOB [PMID 2469152, 2649152]; DERA; FBP1 [PMID 2649152, 8387495]; TALDO1 [PMID 2649152, 3355497, 6696436, 7717389, 8300619, 10869557 and 6 more]; TKT [PMID 3355497, 6696436, 7717389, 9357955].
ALDOB catalyses a step that precedes the step catalysed by ALDOA [PMID 2649152]; DERA; FBP1 [PMID 2469152, 8387495]; TALDO1 [PMID 2469152, 3355497, 6696436, 6765112, 7717389, 8300619 and 8 more]; TKT [PMID 3355497, 6696436, 6765112, 7717389, 9357955, 12626877].
DERA catalyses a step that precedes the step catalysed by ALDOA [PMID 2649152]; ALDOB [PMID 2469152]; RBKS; TALDO1 [PMID 8300619, 10869557, 11283793, 15877206, 18331807, 18987987 and 3 more]; TKT [PMID 9357955, 25229427].
FBP1 catalyses a step that precedes the step catalysed by GPI [PMID 819039, 7989588, 8387495, 9382095, 9678974, 11371164 and 1 more]; PFKL, TKT; TALDO1 [PMID 9382095, 9678974, 11283793, 15877206, 18331807, 18987987 and 2 more].
G6PD catalyses a step that precedes the step catalysed by GPI [PMID 2241164, 8530082, 19064002]; PGLS [PMID 3932573, 4382012, 5666113, 8119488, 10518023, 10745013 and 2 more].
GPI catalyses a step that precedes the step catalysed by G6PD [PMID 2241164, 4382012, 5666113, 7989588, 8530082, 10745013 and 5 more]; PFKL [PMID 819039, 2241164, 8530082, 19064002, 22923583]; PGM1 [PMID 2241164, 4829444, 7902568, 7989588, 8530082, 11371164 and 4 more]; TALDO1, TKT [PMID 2241164, 8530082, 19064002].
PFKL catalyses a step that precedes the step catalysed by ALDOA [PMID 2649152, 2960695, 3355497, 6444721, 6451249, 6696436 and 4 more]; ALDOB [PMID 340460, 2115809, 2469152, 2923620, 2960695, 2996495 and 20 more]; FBP1.
PGD catalyses a step that precedes the step catalysed by RPE [PMID 2581946, 3858849, 3932573, 3994686, 4382012, 7396409 and 4 more]; RPIA [PMID 3858849, 3932573, 3994686, 4382012, 8978909, 9920387 and 2 more].
PGLS catalyses a step that precedes the step catalysed by PGD [PMID 3858849, 3932573, 3994686, 4382012, 8978909, 9920387 and 2 more].
PGM1 catalyses a step that precedes the step catalysed by GPI [PMID 2241164, 4829444, 8530082, 19064002]; PRPS1L1, RPIA, TKT.
PRPS1L1 catalyses a step that precedes the step catalysed by PFKL, PGM1, RPIA, TKT.
RBKS catalyses a step that precedes the step catalysed by DERA, PGM1, TKT; PRPS1L1 [PMID 4328836, 17585908, 18560757]; RPIA [PMID 14988808, 15234337, 17585908, 18560757].
RPE catalyses a step that precedes the step catalysed by TKT [PMID 2581946, 4382012, 7396409, 8419340, 9357955, 13575411 and 1 more].
RPIA catalyses a step that precedes the step catalysed by PGM1; PRPS1L1 [PMID 4328836, 14988808]; RPE [PMID 4382012, 13575411]; TKT [PMID 8419340, 14988808].
TALDO1 catalyses a step that precedes the step catalysed by ALDOA, DERA; ALDOB [PMID 6765112, 12626877]; GPI [PMID 819039, 2241164, 7989588, 8300619, 8530082, 10869557 and 4 more]; PFKL [PMID 2960695, 6444721, 6451249, 7825568, 8117307, 8300619 and 3 more]; TKT [PMID 8300619, 8419340, 9357955, 10869557, 11283793].
TKT catalyses a step that precedes the step catalysed by ALDOA [PMID 2649152, 8419340]; ALDOB [PMID 2469152, 6765112, 8419340, 12626877]; DERA, PGM1; GPI [PMID 819039, 2241164, 7989588, 8419340, 8530082, 9357955 and 3 more]; PFKL [PMID 2960695, 6444721, 6451249, 7825568, 8117307, 8419340 and 2 more]; PRPS1L1 [PMID 4328836, 9357955]; RPIA [PMID 9357955, 14988808]; TALDO1 [PMID 8300619, 8419340, 9357955, 10869557, 11283793, 15877206 and 4 more].
acetaldehyde is consumed under control of DERA.
water is consumed under control of FBP1.
ATP is consumed under control of PFKL, PRPS1L1.
sedoheptulose 7-phosphate is consumed under control of TALDO1 [PMID 8300619, 10869557, 11283793, 15877206, 18331807, 18987987 and 2 more]; TKT [PMID 9357955].
keto-D-fructose 6-phosphate is consumed under control of GPI, PFKL, TALDO1, TKT.
Each of adenosine 5'-monophosphate, 5-O-phosphono-alpha-D-ribofuranosyl diphosphate is consumed under control of PRPS1L1.
dihydroxyacetone phosphate is consumed under control of ALDOA, ALDOB.
2-deoxy-D-ribose 5-phosphate is consumed under control of DERA, RBKS.
D-glucono-1,5-lactone is consumed under control of PGLS.
alpha-D-ribose 1-phosphate is consumed under control of PGM1.
D-xylulose 5-phosphate is consumed under control of TKT.
keto-D-fructose 1,6-bisphosphate is consumed under control of ALDOA, FBP1; ALDOB [PMID 6765112, 12626877].
glyceraldehyde 3-phosphate is consumed under control of ALDOA, ALDOB, DERA, TALDO1, TKT.
D-ribulose 5-phosphate is consumed under control of RPE, RPIA.
beta-D-glucose 6-phosphate is consumed under control of G6PD, GPI.
2-deoxy-D-ribofuranose 1-phosphate is consumed under control of RBKS.
D-glucopyranose 6-phosphate is consumed under control of GPI.
D-ribofuranose is consumed under control of RBKS [PMID 17585908, 18560757].
D-erythrose 4-phosphate is consumed under control of TALDO1, TKT.
6-phospho-D-gluconic acid is consumed under control of PGD.
D-ribofuranose 5-phosphate is consumed under control of PGM1, PRPS1L1, RPIA, TKT.
Each of acetaldehyde, 2-deoxy-D-ribofuranose 1-phosphate is used to produce 2-deoxy-D-ribose 5-phosphate.
water is used to produce keto-D-fructose 6-phosphate, phosphate(3-).
ATP is used to produce 5-O-phosphono-alpha-D-ribofuranosyl diphosphate, ADP, adenosine 5'-monophosphate, keto-D-fructose 1,6-bisphosphate.
sedoheptulose 7-phosphate is used to produce D-erythrose 4-phosphate, D-ribofuranose 5-phosphate, D-xylulose 5-phosphate, keto-D-fructose 6-phosphate.
keto-D-fructose 6-phosphate is used to produce ADP, D-erythrose 4-phosphate, D-glucopyranose 6-phosphate, D-xylulose 5-phosphate, glyceraldehyde 3-phosphate, keto-D-fructose 1,6-bisphosphate, sedoheptulose 7-phosphate.
Each of adenosine 5'-monophosphate, 5-O-phosphono-alpha-D-ribofuranosyl diphosphate is used to produce ATP, D-ribofuranose 5-phosphate.
dihydroxyacetone phosphate is used to produce keto-D-fructose 1,6-bisphosphate.
2-deoxy-D-ribose 5-phosphate is used to produce 2-deoxy-D-ribofuranose 1-phosphate, ATP, acetaldehyde, glyceraldehyde 3-phosphate.
D-glucono-1,5-lactone is used to produce 6-phospho-D-gluconic acid.
Each of alpha-D-ribose 1-phosphate, D-ribofuranose is used to produce D-ribofuranose 5-phosphate.
Each of D-xylulose 5-phosphate, D-erythrose 4-phosphate is used to produce glyceraldehyde 3-phosphate, keto-D-fructose 6-phosphate, sedoheptulose 7-phosphate.
keto-D-fructose 1,6-bisphosphate is used to produce dihydroxyacetone phosphate, glyceraldehyde 3-phosphate, keto-D-fructose 6-phosphate, phosphate(3-).
glyceraldehyde 3-phosphate is used to produce 2-deoxy-D-ribose 5-phosphate, D-erythrose 4-phosphate, D-ribofuranose 5-phosphate, D-xylulose 5-phosphate, keto-D-fructose 1,6-bisphosphate, keto-D-fructose 6-phosphate.
D-ribulose 5-phosphate is used to produce D-ribofuranose 5-phosphate, D-xylulose 5-phosphate.
beta-D-glucose 6-phosphate is used to produce D-glucono-1,5-lactone, D-glucopyranose 6-phosphate.
D-glucopyranose 6-phosphate is used to produce beta-D-glucose 6-phosphate, keto-D-fructose 6-phosphate.
6-phospho-D-gluconic acid is used to produce D-ribulose 5-phosphate.
D-ribofuranose 5-phosphate is used to produce 5-O-phosphono-alpha-D-ribofuranosyl diphosphate, D-ribulose 5-phosphate, adenosine 5'-monophosphate, alpha-D-ribose 1-phosphate, glyceraldehyde 3-phosphate, sedoheptulose 7-phosphate.
ALDOA controls production of dihydroxyacetone phosphate, glyceraldehyde 3-phosphate, keto-D-fructose 1,6-bisphosphate.
ALDOB controls production of dihydroxyacetone phosphate, glyceraldehyde 3-phosphate; keto-D-fructose 1,6-bisphosphate [PMID 6765112, 12626877].
DERA controls production of acetaldehyde [PMID 25229427]; 2-deoxy-D-ribose 5-phosphate, glyceraldehyde 3-phosphate.
FBP1 controls production of keto-D-fructose 6-phosphate, phosphate(3-).
G6PD controls production of D-glucono-1,5-lactone.
GPI controls production of D-glucopyranose 6-phosphate, beta-D-glucose 6-phosphate, keto-D-fructose 6-phosphate.
PFKL controls production of ADP, keto-D-fructose 1,6-bisphosphate.
PGD controls production of D-ribulose 5-phosphate.
PGLS controls production of 6-phospho-D-gluconic acid.
PGM1 controls production of D-ribofuranose 5-phosphate, alpha-D-ribose 1-phosphate.
PRPS1L1 controls production of 5-O-phosphono-alpha-D-ribofuranosyl diphosphate, ATP, D-ribofuranose 5-phosphate, adenosine 5'-monophosphate.
RBKS controls production of 2-deoxy-D-ribofuranose 1-phosphate, 2-deoxy-D-ribose 5-phosphate, D-ribofuranose 5-phosphate.
RPE controls production of D-xylulose 5-phosphate.
RPIA controls production of D-ribofuranose 5-phosphate, D-ribulose 5-phosphate.
TALDO1 controls production of D-erythrose 4-phosphate, glyceraldehyde 3-phosphate, keto-D-fructose 6-phosphate, sedoheptulose 7-phosphate.
TKT controls production of D-erythrose 4-phosphate, D-ribofuranose 5-phosphate, D-xylulose 5-phosphate, glyceraldehyde 3-phosphate, keto-D-fructose 6-phosphate, sedoheptulose 7-phosphate.
Each of acetaldehyde, sedoheptulose 7-phosphate, dihydroxyacetone phosphate reacts with glyceraldehyde 3-phosphate.
water reacts with keto-D-fructose 1,6-bisphosphate.
ATP reacts with D-ribofuranose 5-phosphate, keto-D-fructose 6-phosphate.
keto-D-fructose 6-phosphate reacts with D-erythrose 4-phosphate, glyceraldehyde 3-phosphate.
adenosine 5'-monophosphate reacts with 5-O-phosphono-alpha-D-ribofuranosyl diphosphate.
2-deoxy-D-ribose 5-phosphate reacts with ADP.
D-xylulose 5-phosphate reacts with D-erythrose 4-phosphate, D-ribofuranose 5-phosphate.